SAM37 (SGD:S000004664)
GO-CAM causal activity model. Organism: Saccharomyces cerevisiae S288C.

Annotated activities:
- SAM37 acts in phospholipid transport [PMID 21299651]
- SAM37 acts in protein insertion into mitochondrial outer membrane [PMID 18039934]
- SAM37 has no recorded molecular function [GO_REF:0000015]
Other statements:
- SAM37 (located in mitochondrial outer membrane) [PMID 16407407]
- SAM37 (located in mitochondrion) [PMID 16823961]
- SAM37 (located in mitochondrion) [PMID 24769239]
- SAM37 (part of SAM complex) [PMID 12891361]